Target: HSP90AB4P
Organism: Homo sapiens
Identifier: Q58FF6
Protein name: Putative heat shock protein HSP 90-beta 4

Regulation collected from pathway and interaction resources:
FOXP3 (Forkhead box protein P3) regulates transcription of HSP90AB4P [HTRIdb; PMID 20554955]

Intercellular roles and location: intracellular